Phenylurea Compounds
Bos taurus, Comparative Toxicogenomics Database, MeSH D010671

Phenylurea Compounds binds to protein:
- AR (PMID 10435283)
